Text mining of the figure suggests these Homo sapiens genes: EGF, EGFR, PTEN, PDK1, PDK2, MTOR, BAD

Caption: Linc00152 promotes the proliferation of HCC cells by activating the mTOR signaling pathway
Paper: Improved characterization of the relationship between long intergenic non‐coding RNA Linc00152 and the occurrence and development of malignancies. Jiasheng Xu, et al. Cancer Med. 2019 Aug;8(10):4722-4731. PMC6712457, Figure 1
Pathway figure: Linc00152 promotes the proliferation of HCC cells by activating the mTOR signaling pathway
